Organism: Homo sapiens
Source: UniProt location, location

Members (74):
- AKAP8L, ANKRD2, ATRX, BMAL1, CASP8AP2, CDK9, CHD3, CHFR, CIART, CIITA, DAPK3, DAXX, EIF3E, EIF4ENIF1, ELF4, GCNA, HIPK2, HIRA, HMBOX1, IKBKE, KAT6A, MAGEA2B, MAPK7, MKNK2, MLIP, MORC3, MTOR, N4BP1, NBN, NFE2, NR2C1, NSMCE2, PATL1, PIAS1, PIAS2, PIAS4, PML, PPARGC1A, PTEN, RFWD3, RGS14, RNF111, RNF4, RNF6, RPA1, RPA2, RPAIN, SATB1, SIMC1, SIRT1
- SLF2, SMC5, SMC6, SP100, SP140, SP3, SQSTM1, SUMO1, SUMO2, SUMO3, TCF7L2, TDP2, TERT, THAP1, TOPORS, TP53, TP53INP1, TP53INP2, TRIM27, UBN1, USP7, WDFY3, ZBED1, ZNF451

Category: PML body